Reaction: H(+) (MNXM1) + D-glycero-alpha-D-manno-heptose 1,7-bisphosphate (MNXM2656) + ADP (MNXM40333) = ATP (MNXM3) + D-glycero-alpha-D-manno-heptose 7-phosphate (MNXM4551)
Mass and charge balanced.
Compounds:
- H(+) (MNXM1; mnx:PROTON), H, charge 1, SMILES [H+]
- D-glycero-alpha-D-manno-heptose 1,7-bisphosphate (MNXM2656; chebi:60207), C7H12O13P2, charge -4, SMILES O=P([O-])([O-])OC[C@@H](O)[C@H]1O[C@H](OP(=O)([O-])[O-])[C@@H](O)[C@@H](O)[C@@H]1O
- ADP (MNXM40333; chebi:456216), C10H12N5O10P2, charge -3, SMILES NC1=NC=NC2=C1N=CN2[C@@H]1O[C@H](COP(=O)([O-])OP(=O)([O-])[O-])[C@@H](O)[C@H]1O
- ATP (MNXM3; chebi:30616), C10H12N5O13P3, charge -4, SMILES NC1=NC=NC2=C1N=CN2[C@@H]1O[C@H](COP(=O)([O-])OP(=O)([O-])OP(=O)([O-])[O-])[C@@H](O)[C@H]1O
- D-glycero-alpha-D-manno-heptose 7-phosphate (MNXM4551; chebi:60203), C7H13O10P, charge -2, SMILES O=P([O-])([O-])OC[C@@H](O)[C@H]1O[C@H](O)[C@@H](O)[C@@H](O)[C@@H]1O

The same reaction in each source database:
- KEGG: D-glycero-alpha-D-manno-Heptose 7-phosphate + ATP <=> D-glycero-alpha-D-manno-Heptose 1,7-bisphosphate + ADP
- Rhea: D-glycero-alpha-D-manno-heptose 7-phosphate + ATP = D-glycero-alpha-D-manno-heptose 1,7-bisphosphate + ADP + H(+)
- ModelSEED: ATP + D-glycero-alpha-D-manno-Heptose 7-phosphate = ADP + H+ + D-glycero-alpha-D-manno-Heptose 1,7-bisphosphate

Names: ATP:D-glycero-alpha-D-manno-heptose 7-phosphate 1-phosphotransferase; D-alpha-D-heptose-7-phosphate kinase; D-glycero-alpha-D-manno-heptose-7-phosphate kinase; R09770; hdda (gene name)
EC numbers: 2.7.1.168 (D-glycero-alpha-D-manno-heptose-7-phosphate kinase)
Source identifiers: KEGG R09770, Rhea 27570, ModelSEED rxn16612
MetaNetX MNXR113174
